3-Hydroxy-5-oxohexanoyl-CoA
KEGG compound C16273

## Properties
  Formula: C27H44N7O19P3S
  Exact mass: 895.1626
  Mol weight: 895.66

## Reactions
  3-Hydroxy-5-oxohexanoate + Acetyl-CoA <=> 3-Hydroxy-5-oxohexanoyl-CoA + Acetate (R07832, EC 2.8.3.8)
  3-Hydroxy-5-oxohexanoyl-CoA + CoA <=> (S)-3-Hydroxybutanoyl-CoA + Acetyl-CoA (R07833, EC 2.3.1.-)

## Pathways
  Aminobenzoate degradation (map00627)
  Microbial metabolism in diverse environments (map01120)

## Classification
  Lipids > FA  Fatty acyls > FA07 Fatty esters > FA0705 Fatty acyl CoAs

## Cross-references
  PubChem: 47205581
  ChEBI: 20052
  LIPIDMAPS: LMFA07050210
  J-GLOBAL: J2.799.346J
